A KEGG ortholog group

Functional classification:
* KEGG Orthology (KO) > Not Included in Pathway or Brite > Unclassified: signaling and cellular processes > Signaling proteins

Name of this ortholog: protein PBMUCL2
KEGG ortholog K24295
Symbol: HCG22
